Organism: Streptococcus pyogenes serotype M3 (strain ATCC BAA-595 / MGAS315)

Sub-pathway: N-formimidoyl-L-glutamate from L-histidine
Step 1 of 3: Histidine ammonia-lyase, gene hutH (SpyM3_1779), UniProt P0DB74, EC 4.3.1.3
  L-histidine = trans-urocanate + NH4(+) [RHEA:21232]
  Location: Cytoplasm
  Evidence for the pathway: by sequence model
Step 3 of 3: Imidazolonepropionase, gene hutI (SpyM3_1772), UniProt P0DB76, EC 3.5.2.7
  4-imidazolone-5-propanoate + H2O = N-formimidoyl-L-glutamate [RHEA:23660]
  Cofactors: Zn(2+), Fe(3+)
  Location: Cytoplasm
  Function: Catalyzes the hydrolytic cleavage of the carbon-nitrogen bond in imidazolone-5-propanoate to yield N-formimidoyl-L-glutamate. It is the third step in the universal histidine degradation pathway.
  Evidence for the pathway: by sequence model

Sub-pathway: L-glutamate from N-formimidoyl-L-glutamate (hydrolase route)
Step 1 of 1: Formimidoylglutamase, gene hutG (SpyM3_1780), UniProt P0CZ66, EC 3.5.3.8
  N-formimidoyl-L-glutamate + H2O = formamide + L-glutamate [RHEA:22492]
  Cofactors: Mn(2+)
  Function: Catalyzes the conversion of N-formimidoyl-L-glutamate to L-glutamate and formamide.
  Evidence for the pathway: by sequence model

Pathway: L-histidine degradation into L-glutamate (amino-acid degradation) in Streptococcus pyogenes serotype M3 (strain ATCC BAA-595 / MGAS315).
